Caption: The figure illustrates ROS sources such as NADPH oxidase, xanthine oxidase, mitochondrial electron transport chain (ETC), and myeloperoxidase (MPO) from neutrophils, along with detoxification mechanisms including superoxide dismutase (SOD), glutathione peroxidase (GPx), catalase, and glutathione (GSH) cycle, showing the imbalance leading to hydrogen peroxide (H₂O₂)/hypochlorous acid (HOCl)/hydroxyl radical (•OH) causing lipid/protein/deoxyribonucleic acid (DNA) damage in ischemia-reperfusion (I/R) contexts relevant to coronary artery bypass grafting (CABG). Image credit: Authors. NADPH: nicotinamide adenine dinucleotide phosphate (reduced form); G6PD: glucose-6-phosphate dehydrogenase; NADP: nicotinamide adenine dinucleotide phosphate (oxidized form); GR: glutathione reductase; GSSG: oxidized glutathione; NOX: NADPH oxidase; XOR: xanthine oxidoreductase; NOS: nitric oxide synthase
Paper: Redox Imbalance in Coronary Artery Bypass Grafting: The Clinical Significance of Aminothiols. Alexander Muacevic, et al. Cureus. 2025 Nov 8;17(11). PMC12685385, F2
Pathway figure: Diagram of reactive oxygen species (ROS) sources and detoxification pathways
